Hoxc10: innate immunity interactions
Curated in InnateDB. Organism: Mus musculus.

- Hoxc10 interacts with Irf8 (physical association; Hoxc10 dna). chromatin immunoprecipitation array, macrophage, ascites, PMID 21731497